One subsystem of OptFlux repository model iCyj826, a genome-scale metabolic model of an organism that the file does not name: 1 reaction and 5 genes.
The model file names no subsystems; reactions are grouped by the subsystem or pathway that their identifiers have in BiGG, VMH, KEGG or MetaCyc, so a group may be only a fragment of its pathway.

1. Hydrogen:NAD+ oxidoreductase, EC 1.12.1.2
   NAD + H2 -> NADH + H+  (cytosol)
   Genes: (Cyan7822_3467 and Cyan7822_3465) and Cyan7822_3468 and Cyan7822_3472 and Cyan7822_3471

Subsystem: hydrogen oxidation II (aerobic, NAD)